# Tropisetron
KEGG compound C13666

Properties
* Formula: C17H20N2O2
* Exact mass: 284.1525
* Mol weight: 284.3529

Comment
* Same as: D02130

Cross-references
* CAS: 89565-68-4
* PubChem: 586259
* ChEBI: 32269
* PDB-CCD: TKT[PDBj]
* NIKKAJI: J22.211I
